Phospholipids
Gallus gallus, Comparative Toxicogenomics Database, MeSH D010743

Interactions in context:
- NGF protein results in increased methylation of Phospholipids (PMID 6315882)
